apolipoprotein L1
KEGG ortholog K23585
Symbol: APOL1

## Pathways
* African trypanosomiasis (map05143)

## Diseases
* Focal segmental glomerulosclerosis (H00626)

## Genes in model organisms
* Homo sapiens (human): APOL1

## References
* Duchateau PN et al. Apolipoprotein L, a new human high density lipoprotein apolipoprotein expressed by the pancreas. Identification, cloning, characterization, and plasma distribution of apolipoprotein L. J Biol Chem 272:25576-82 (1997) PMID:9325276
